Organism: Pseudomonas aeruginosa PAO1
Source: PAMDB

Reactions of these enzymes among the pathway's metabolites
1. (S)-3-hydroxy-3-methylglutaryl-CoA <=> acetoacetate + acetyl-CoA; enzyme: 3-hydroxy-3-methylglutaryl-CoA lyase HMG-CoA lyase; HMG lyase, MvaB; Hydroxymethylglutaryl-coenzymeA lyase, GnyH; 3-hydroxy-gamma-carboxygeranoyl-CoA lyase, GnyL (liuE)

Proteins
putative 3-methylglutaconyl-CoA hydratase gamma-carboxygeranoyl-CoA hydratase, GnyH (liuC, PA2013); 3-hydroxy-3-methylglutaryl-CoA lyase HMG-CoA lyase; HMG lyase, MvaB; Hydroxymethylglutaryl-coenzymeA lyase, GnyH; 3-hydroxy-gamma-carboxygeranoyl-CoA lyase, GnyL (liuE, PA2011); methylcrotonyl-CoA carboxylase, beta-subunit MccB; beta subunit of geranoyl-CoA carboxylase, GnyB (liuB, PA2014); methylcrotonyl-CoA carboxylase, alpha-subunit (biotin-containing) alpha subunit of geranoyl-CoA carboxylase, GnyA; MccA (liuD, PA2012); Branched-chain-amino-acid aminotransferase (ilvE, PA5013)

Metabolites
Hydrogen ion; ATP; ADP; Water; NADH; NAD+; phosphate; coenzyme A; Carbon dioxide; acetyl-CoA; acetoacetate; isovaleryl-CoA; Hydrogen carbonate; 3-methylcrotonyl-CoA; 3-methylglutaconyl-CoA; L-Leucine; alpha-Ketoglutarate; L-glutamate; 4-methyl-2-oxopentanoate; (S)-3-hydroxy-3-methylglutaryl-CoA

Pathway: L-leucine degradation I (LEU-DEG2-PWY)